Sco-GEM: Pyrimidine metabolism
Organism: Streptomyces coelicolor A3(2)
11 reactions and 8 genes.
The model file names no subsystems; reactions are grouped by the subsystem or pathway that their identifiers have in BiGG, VMH, KEGG or MetaCyc, so a group may be only a fragment of its pathway.

1. 2',3'-cyclic-nucleotide phosphodiesterase (UMP), EC 3.1.4.16
   2',3'-Cyclic UMP + H2O → 3'-UMP + H+  (extracellular)
   Genes: SC7H2.29

2. 2',3'-cyclic-nucleotide phosphodiesterase (CMP), EC 3.1.4.16
   2',3'-Cyclic CMP + H2O → 3'-cmp + H+  (extracellular)
   Genes: SC7H2.29

3. dCTP deaminase, EC 3.5.4.13
   CTP + H2O + H+ → Ammonium + UTP  (cytoplasm)
   Genes: dcd

4. (S)-dihydroorotate:quinone oxidoreductase, EC 1.3.5.2
   (S)-Dihydroorotate + Quinone → Hydroquinone + Orotate  (cytoplasm)
   Genes: SCO1482

5. dihydropyrimidase;5,6-dihydrouracil dihydropyrimidinase;dihydrouracil hydrolase;dihydrouracil amidohydrolase, EC 3.5.2.2
   5,6-dihydrouracil + H2O ⇌ 3-ureidopropanoate + H+  (cytoplasm)
   Genes: G_SCO6415

6. beta-ureidopropionase;beta-alanine synthase, EC 3.5.1.6
   3-ureidopropanoate + H2O + 2 H+ → beta-Alanine + CO2 + Ammonium  (cytoplasm)
   Genes: SC1A6.03 or G_SCO6411

7. dihydrothymine hydrolase;dihydrothymine amidohydrolase;dihydrothyminidase, EC 3.5.2.2
   5,6-dihydrothymine + H2O ⇌ (R)-3-ureido-isobutanoate + H+  (cytoplasm)
   Genes: G_SCO6415

8. 5'-nucleotidase (dUMP), EC 3.1.3.5
   dUMP + H2O → Deoxyuridine + Phosphate  (extracellular)
   Genes: SCD84.19

9. 5'-nucleotidase (dCMP), EC 3.1.3.5
   dCMP + H2O → Deoxycytidine + Phosphate  (extracellular)
   Genes: SCD84.19

10. 5'-nucleotidase (dTMP), EC 3.1.3.5
   dTMP + H2O ⇌ Phosphate + Thymidine  (extracellular)
   Genes: SCD84.19

11. pseudouridine-5'-phosphate glycosidase, EC 4.2.1.70
   alpha-D-Ribose 5-phosphate + Uracil ⇌ H2O + pseudouridine5'-phosphate  (cytoplasm)
   Genes: G_SCO1971